A compound

## Properties
  Formula: C27H42N2O23R2

## Reactions
  UDP-glucuronate + 3-beta-D-Galactosyl-4-beta-D-galactosyl-O-beta-D-xylosylprotein <=> UDP + this compound (R04607, EC 2.4.1.135)
  UDP-N-acetyl-alpha-D-glucosamine + this compound <=> UDP + alpha-N-Acetyl-D-glucosaminyl-(1->4)-beta-D-glucuronosyl-(1->3)-beta-D-galactosyl-(1->3)-beta-D-galactosyl-(1->4)-beta-D-xylosylproteoglycan (R07397, EC 2.4.1.223)

## Pathways
  Glycosaminoglycan biosynthesis - chondroitin sulfate / dermatan sulfate (map00532)
  Glycosaminoglycan biosynthesis - heparan sulfate / heparin (map00534)
  Metabolic pathways (map01100)

## Networks
  Glycosaminoglycan biosynthesis (nt06029)

This compound is 3-beta-D-Glucuronosyl-3-beta-D-galactosyl-4-beta-D-galactosyl-O-beta-D-xylosylprotein.
KEGG compound C04903
Also called: beta-D-Glucuronyl-1,3-D-galactosylproteoglycan; [Protein]-3-O-(beta-D-GlcA-(1->3)-beta-D-Gal-(1->3)-beta-D-Gal-(1->4)-beta-D-Xyl)-L-serine

## Comment
  Generic compound in reaction hierarchy
  Same as: G00157

## Cross-references
  PubChem: 7453
  ChEBI: 16936
